Relations of Homo sapiens MYF5 in Comparative Toxicogenomics Database, through Pathway Commons
This database curates links between chemicals and genes. Its gene-to-gene pairs are inferred by rule, often only because both genes are linked to the same chemical, so the cited papers may not show a direct effect.

MYF5 has its expression controlled by NOG [PMID 27188386].
MYF5 is affected by CGP 52608 [PMID 28238834]; amiloride [PMID 15535137]; benzo[a]pyrene [PMID 27901495]; bisphenol A [PMID 27271280, 27312807]; cadmium atom [PMID 24376830]; dorsomorphin [PMID 27188386]; panobinostat [PMID 27188386]; paracetamol [PMID 26690555]; valproic acid [PMID 24383497, 24896083, 24935251]; vorinostat [PMID 27188386].
MYF5 is in a complex with RORA.